MPHOSPH8: pathway-derived functional interactions
Reactome functional interaction network. Organism: Homo sapiens.

MPHOSPH8 acts on [catalysis, same complex, shared input] H3-3A, H3C1, H3C15, H4C1.
MPHOSPH8 is functionally linked, without direction, to [same complex, shared input] ATF7IP, MORC2, MTREX, RBM7, SETDB1, ZCCHC8.
MPHOSPH8 is functionally linked, without direction, to [same complex] PPHLN1, TASOR.